Curated chemical-gene interactions, Comparative Toxicogenomics Database (part 6 of 13)
Organism: Mus musculus

- linderalactone inhibits the reaction [the compound results in increased phosphorylation of MAPK8 protein] (PMID 37757635)
- Sodium Selenite promotes the reaction [[the compound co-treated with Dietary Fats] results in increased phosphorylation of MAPK8 protein] (PMID 26522834)
- [the compound co-treated with Dietary Fats] results in increased phosphorylation of MAPK8 protein (PMID 26522834, 33484791)
- Sodium Selenite promotes the reaction [[the compound co-treated with Dietary Fats] results in increased phosphorylation of MAPK9 protein] (PMID 26522834)
- [the compound co-treated with Dietary Fats] results in increased phosphorylation of MAPK9 protein (PMID 26522834)
- Telmisartan inhibits the reaction [the compound results in increased expression of MAPKAPK2 protein modified form] (PMID 21381899)
- 5-Methoxypsoralen inhibits the reaction [the compound results in increased expression of MAPT protein modified form] (PMID 34428446)
- Folic Acid inhibits the reaction [the compound results in increased phosphorylation of MAPT protein] (PMID 28422052)
- SOD2 protein inhibits the reaction [the compound results in increased phosphorylation of MAPT protein] (PMID 20976160)
- Tadalafil inhibits the reaction [the compound results in increased expression of MAPT protein modified form] (PMID 34428446)
- Telmisartan inhibits the reaction [the compound results in decreased expression of MAS1 protein] (PMID 21381899)
- [the compound co-treated with Dietary Fats] affects the expression of MAT1A mRNA (PMID 29127188)
- [the compound co-treated with Dietary Fats] results in decreased expression of MAT2A mRNA (PMID 29127188)
- Diethylhexyl Phthalate inhibits the reaction [[the compound co-treated with Dietary Fats] results in increased expression of MCEMP1 mRNA] (PMID 33484791)
- [the compound co-treated with Dietary Fats] results in increased expression of MCEMP1 mRNA (PMID 33484791)
- [the compound co-treated with Dietary Fats co-treated with Diethylhexyl Phthalate] results in decreased expression of MEFV mRNA (PMID 33484791)
- [the compound co-treated with Diethylhexyl Phthalate] results in decreased expression of MEP1A mRNA (PMID 31606821)
- [Dietary Fats co-treated with the compound] results in increased expression of MFF mRNA (PMID 33812996)
- [Dietary Fats co-treated with the compound] results in decreased expression of MFN2 mRNA (PMID 33812996)
- NUS1 protein inhibits the reaction [[Dietary Fats co-treated with the compound] results in decreased expression of MFN2 mRNA] (PMID 33812996)
- [the compound co-treated with Dietary Fats] results in increased expression of MGST2 mRNA (PMID 29127188)
- Metformin inhibits the reaction [[the compound co-treated with Dietary Fats] results in decreased expression of MICU1 mRNA] (PMID 37337224)
- Metformin inhibits the reaction [[the compound co-treated with Dietary Fats] results in decreased expression of MICU1 protein] (PMID 37337224)
- [the compound co-treated with Dietary Fats] results in decreased expression of MICU1 mRNA (PMID 37337224)
- [the compound co-treated with Dietary Fats] results in decreased expression of MICU1 protein (PMID 37337224)
- tianhuang inhibits the reaction [[the compound co-treated with Dietary Fats] results in decreased expression of MICU1 mRNA] (PMID 37337224)
- tianhuang inhibits the reaction [[the compound co-treated with Dietary Fats] results in decreased expression of MICU1 protein] (PMID 37337224)
- [the compound co-treated with Diethylhexyl Phthalate] results in decreased expression of MIOX mRNA (PMID 31606821)
- [the compound co-treated with Dietary Fats] results in decreased expression of MIR10A mRNA (PMID 27292126)
- 2,5-dihydroxybenzoic acid inhibits the reaction [[the compound co-treated with Niacinamide] results in increased expression of MIR125B] (PMID 37120126)
- Metformin inhibits the reaction [[the compound co-treated with Niacinamide] results in increased expression of MIR125B] (PMID 37120126)
- [the compound co-treated with Niacinamide] results in increased expression of MIR125B (PMID 37120126)
- 2,5-dihydroxybenzoic acid promotes the reaction [[the compound co-treated with Niacinamide] results in increased expression of MIR200A] (PMID 37120126)
- Metformin promotes the reaction [[the compound co-treated with Niacinamide] results in increased expression of MIR200A] (PMID 37120126)
- [the compound co-treated with Niacinamide] results in increased expression of MIR200A (PMID 37120126)
- MIR29A mRNA inhibits the reaction [the compound results in decreased expression of PPARG mRNA] (PMID 30642005)
- MIR29A mRNA inhibits the reaction [the compound results in decreased expression of PPARG protein] (PMID 30642005)
- MIR29A mRNA inhibits the reaction [the compound results in increased expression of TNF mRNA] (PMID 30642005)
- [Huang Qi co-treated with Coptidis rhizoma extract co-treated with Aconitic Acid co-treated with Centella asiatica extract] inhibits the reaction [[the compound co-treated with NG-Nitroarginine Methyl Ester] results in increased expression of MIR377] (PMID 38282657)
- [the compound co-treated with NG-Nitroarginine Methyl Ester] results in increased expression of MIR377 (PMID 38282657)
- [Huang Qi co-treated with Coptidis rhizoma extract co-treated with Aconitic Acid co-treated with Centella asiatica extract] inhibits the reaction [[the compound co-treated with NG-Nitroarginine Methyl Ester] results in increased expression of MIR379] (PMID 38282657)
- [the compound co-treated with NG-Nitroarginine Methyl Ester] results in increased expression of MIR379 (PMID 38282657)
- [Huang Qi co-treated with Coptidis rhizoma extract co-treated with Aconitic Acid co-treated with Centella asiatica extract] inhibits the reaction [[the compound co-treated with NG-Nitroarginine Methyl Ester] results in increased expression of MIR494] (PMID 38282657)
- [the compound co-treated with NG-Nitroarginine Methyl Ester] results in increased expression of MIR494 (PMID 38282657)
- [Huang Qi co-treated with Coptidis rhizoma extract co-treated with Aconitic Acid co-treated with Centella asiatica extract] inhibits the reaction [[the compound co-treated with NG-Nitroarginine Methyl Ester] results in increased expression of MIR495] (PMID 38282657)
- [the compound co-treated with NG-Nitroarginine Methyl Ester] results in increased expression of MIR495 (PMID 38282657)
- 2-(2-amino-3-methoxyphenyl)-4H-1-benzopyran-4-one inhibits the reaction [Raloxifene Hydrochloride inhibits the reaction [the compound results in decreased secretion of MMP2 protein]] (PMID 23471663)
- Raloxifene Hydrochloride inhibits the reaction [the compound results in decreased expression of MMP2 mRNA] (PMID 23471663)
- Raloxifene Hydrochloride inhibits the reaction [the compound results in decreased secretion of MMP2 protein] (PMID 23471663)
- Valsartan inhibits the reaction [the compound results in decreased expression of MMP2 protein] (PMID 29266779)
- [the compound co-treated with Dietary Fats] results in increased expression of MMP7 mRNA (PMID 29127188)
- [Dietary Fats co-treated with the compound] results in increased expression of MMP9 mRNA (PMID 29988851)
- formononetin inhibits the reaction [the compound results in increased expression of MMP9 mRNA] (PMID 35315182)
- formononetin inhibits the reaction [the compound results in increased expression of MMP9 protein] (PMID 35315182)
- Glucagon analog inhibits the reaction [[Dietary Fats co-treated with the compound] results in increased expression of MMP9 mRNA] (PMID 29988851)
- N-(oxo-5,6-dihydrophenanthridin-2-yl)-N,N-dimethylacetamide hydrochloride inhibits the reaction [the compound promotes the reaction [RELA protein binds to MMP9 promoter]] (PMID 28478229)
- N-(oxo-5,6-dihydrophenanthridin-2-yl)-N,N-dimethylacetamide hydrochloride inhibits the reaction [the compound results in increased expression of MMP9 mRNA] (PMID 28478229)
- SIRT1 protein inhibits the reaction [the compound promotes the reaction [PARP1 protein binds to MMP9 promoter]] (PMID 28478229)
- the compound promotes the reaction [PARP1 protein binds to MMP9 promoter] (PMID 28478229)
- the compound promotes the reaction [RELA protein binds to MMP9 promoter] (PMID 28478229)
- [the compound co-treated with Dietary Fats] results in increased expression of MOGAT1 mRNA (PMID 29127188)
- MPG protein affects the susceptibility to the compound (PMID 17098815)
- bisphenol A diglycidyl ether inhibits the reaction [Lisinopril inhibits the reaction [the compound results in increased activity of MPO protein]] (PMID 23060470)
- bisphenol A diglycidyl ether inhibits the reaction [Telmisartan inhibits the reaction [the compound results in increased activity of MPO protein]] (PMID 23060470)
- Donepezil inhibits the reaction [the compound results in increased activity of MPO protein] (PMID 23060470)
- Lisinopril inhibits the reaction [the compound results in increased activity of MPO protein] (PMID 23060470)
- [the compound co-treated with Dextran Sulfate] results in increased activity of MPO protein (PMID 34964214)
- Telmisartan inhibits the reaction [the compound results in increased activity of MPO protein] (PMID 23060470)
- Diethylhexyl Phthalate inhibits the reaction [[the compound co-treated with Dietary Fats] results in increased expression of MPPED1 mRNA] (PMID 33484791)
- [the compound co-treated with Dietary Fats] results in increased expression of MPPED1 mRNA (PMID 33484791)
- AM6545 inhibits the reaction [the compound results in decreased expression of MRC1 mRNA] (PMID 30184259)
- AM6545 promotes the reaction [Perindopril inhibits the reaction [the compound results in decreased expression of MRC1 mRNA]] (PMID 30184259)
- Perindopril inhibits the reaction [the compound results in decreased expression of MRC1 mRNA] (PMID 30184259)
- Perindopril promotes the reaction [AM6545 inhibits the reaction [the compound results in decreased expression of MRC1 mRNA]] (PMID 30184259)
- [the compound co-treated with Dietary Fats co-treated with Diethylhexyl Phthalate] results in increased expression of MROH6 mRNA (PMID 33484791)
- Diethylhexyl Phthalate inhibits the reaction [[the compound co-treated with Dietary Fats] results in increased expression of MS4A3 mRNA] (PMID 33484791)
- [the compound co-treated with Dietary Fats] results in increased expression of MS4A3 mRNA (PMID 33484791)
- [the compound co-treated with Dietary Fats] results in increased expression of MSLN mRNA (PMID 29127188)
- Diethylhexyl Phthalate inhibits the reaction [[the compound co-treated with Dietary Fats] results in increased expression of MT3 mRNA] (PMID 33484791)
- [the compound co-treated with Dietary Fats] results in increased expression of MT3 mRNA (PMID 33484791)
- [the compound co-treated with Dietary Fats] results in increased expression of MTHFR mRNA (PMID 29127188)
- 5-Methoxypsoralen inhibits the reaction [the compound results in increased expression of MTOR protein modified form] (PMID 34428446)
- [Diethylhexyl Phthalate co-treated with the compound] results in decreased phosphorylation of MTOR protein (PMID 31606821)
- Diethylhexyl Phthalate promotes the reaction [[the compound co-treated with Dietary Fats] results in decreased phosphorylation of MTOR protein] (PMID 33484791)
- [the compound co-treated with Dietary Fats] results in decreased phosphorylation of MTOR protein (PMID 33484791)
- Tadalafil inhibits the reaction [the compound results in increased expression of MTOR protein modified form] (PMID 34428446)
- [the compound co-treated with Dietary Fats] results in decreased expression of MTR mRNA (PMID 29127188)
- bergenin inhibits the reaction [[the compound co-treated with Dietary Fats] results in increased expression of MYD88 mRNA] (PMID 37482253)
- bergenin inhibits the reaction [[the compound co-treated with Dietary Fats] results in increased expression of MYD88 protein] (PMID 37482253)
- [Dietary Fats co-treated with the compound] results in increased expression of MYD88 mRNA (PMID 27769711)
- esculetin inhibits the reaction [[Dietary Fats co-treated with the compound] results in increased expression of MYD88 mRNA] (PMID 27769711)
- scutellarin inhibits the reaction [[the compound co-treated with Dietary Fats] results in increased expression of MYD88 mRNA] (PMID 34610774)
- [the compound co-treated with Dietary Fats] results in increased expression of MYD88 mRNA (PMID 34610774, 37482253)
- [the compound co-treated with Dietary Fats] results in increased expression of MYD88 protein (PMID 37482253)
- Telmisartan inhibits the reaction [the compound results in increased expression of NCF1 protein] (PMID 21381899)
- terutroban inhibits the reaction [the compound results in increased expression of NCF1 protein] (PMID 16380483)
- Telmisartan inhibits the reaction [the compound results in increased expression of NCF2 protein] (PMID 21381899)
- Metformin inhibits the reaction [[the compound co-treated with Dietary Fats] results in decreased expression of NDUFS8 mRNA] (PMID 37337224)
- [the compound co-treated with Dietary Fats] results in decreased expression of NDUFS8 mRNA (PMID 37337224)
- tianhuang inhibits the reaction [[the compound co-treated with Dietary Fats] results in decreased expression of NDUFS8 mRNA] (PMID 37337224)
- octylphenol inhibits the reaction [the compound results in decreased expression of NEUROD1 mRNA] (PMID 24781736)
- [the compound co-treated with bisphenol A] results in decreased expression of NEUROD1 mRNA (PMID 29935216)
- the compound inhibits the reaction [Ethinyl Estradiol results in increased expression of NEUROD1 mRNA] (PMID 29935216)
- the compound inhibits the reaction [octylphenol results in increased expression of NEUROD1 mRNA] (PMID 29935216)
- formononetin inhibits the reaction [the compound results in increased expression of NFATC1 mRNA] (PMID 35315182)
- formononetin inhibits the reaction [the compound results in increased expression of NFATC1 protein] (PMID 35315182)
- 2,5-dihydroxybenzoic acid promotes the reaction [[the compound co-treated with Niacinamide] results in increased expression of NFE2L2 protein] (PMID 37120126)
- [Acrylamide co-treated with the compound] results in decreased expression of NFE2L2 mRNA (PMID 34896238)
- [Dietary Fats co-treated with the compound] results in decreased expression of NFE2L2 mRNA (PMID 33359794)
- [Dietary Fats co-treated with the compound] results in decreased expression of NFE2L2 protein (PMID 33359794)
- ginsenoside Rg3 inhibits the reaction [[the compound co-treated with Dietary Fats] results in decreased expression of and affects the localization of NFE2L2 protein] (PMID 39579577)
- ginsenoside Rh4 inhibits the reaction [[Dietary Fats co-treated with the compound] results in decreased expression of NFE2L2 mRNA] (PMID 33359794)
- ginsenoside Rh4 inhibits the reaction [[Dietary Fats co-treated with the compound] results in decreased expression of NFE2L2 protein] (PMID 33359794)
- Metformin promotes the reaction [[the compound co-treated with Niacinamide] results in increased expression of NFE2L2 protein] (PMID 37120126)
- NFE2L2 protein affects the reaction [the compound results in decreased abundance of Glycogen] (PMID 20086057)
- NFE2L2 protein affects the susceptibility to the compound (PMID 20086057)
- [NFE2L2 protein mutant form co-treated with the compound] results in increased abundance of 3-Hydroxybutyric Acid (PMID 20086057)
- [NFE2L2 protein mutant form co-treated with the compound] results in increased abundance of Glucose (PMID 20086057)
- [NFE2L2 protein mutant form co-treated with the compound] results in increased abundance of Triglycerides (PMID 20086057)
- pterostilbene inhibits the reaction [the compound results in decreased expression of NFE2L2 protein] (PMID 26700463)
- pterostilbene inhibits the reaction [the compound results in decreased phosphorylation of and affects the localization of NFE2L2 protein] (PMID 26700463)
- scutellarin inhibits the reaction [[the compound co-treated with Dietary Fats] results in decreased expression of NFE2L2 mRNA] (PMID 34610774)
- scutellarin inhibits the reaction [[the compound co-treated with Dietary Fats] results in decreased expression of NFE2L2 protein] (PMID 34610774)
- [the compound co-treated with Dietary Fats] results in decreased expression of and affects the localization of NFE2L2 protein (PMID 39579577)
- [the compound co-treated with Dietary Fats] results in decreased expression of NFE2L2 mRNA (PMID 24707343, 34610774)
- [the compound co-treated with Dietary Fats] results in decreased expression of NFE2L2 protein (PMID 24707343, 34610774)
- [the compound co-treated with Niacinamide] results in increased expression of NFE2L2 protein (PMID 37120126)
- [the compound co-treated with sulforaphane] results in increased expression of NFE2L2 (PMID 22023613)
- the compound results in decreased expression of and results in decreased phosphorylation of NFE2L2 protein (PMID 24967692)
- the compound results in decreased phosphorylation of and affects the localization of NFE2L2 protein (PMID 26700463)
- sulforaphane inhibits the reaction [[the compound co-treated with Dietary Fats] results in decreased expression of NFE2L2 mRNA] (PMID 24707343)
- sulforaphane inhibits the reaction [[the compound co-treated with Dietary Fats] results in decreased expression of NFE2L2 protein] (PMID 24707343)
- sulforaphane inhibits the reaction [the compound results in decreased expression of and results in decreased phosphorylation of NFE2L2 protein] (PMID 24967692)
- sulforaphane inhibits the reaction [the compound results in decreased expression of NFE2L2 mRNA] (PMID 24967692)
- scutellarin inhibits the reaction [[the compound co-treated with Dietary Fats] results in increased expression of NFKB1 mRNA] (PMID 34610774)
- [the compound co-treated with Dietary Fats] results in increased expression of NFKB1 mRNA (PMID 34610774)
- scutellarin inhibits the reaction [[the compound co-treated with Dietary Fats] results in decreased expression of NFKBIB mRNA] (PMID 34610774)
- [the compound co-treated with Dietary Fats] results in decreased expression of NFKBIB mRNA (PMID 34610774)
- [the compound co-treated with Diethylhexyl Phthalate] results in decreased expression of NKAIN4 mRNA (PMID 31606821)
- [the compound co-treated with Diethylhexyl Phthalate] results in decreased expression of NLRP1B mRNA (PMID 31606821)
- aucubin inhibits the reaction [[the compound co-treated with Dietary Fats] results in increased expression of NLRP3 protein] (PMID 35961541)
- [Dietary Fats co-treated with the compound] results in increased expression of NLRP3 mRNA (PMID 37473909)
- [Dietary Fats co-treated with the compound] results in increased expression of NLRP3 protein (PMID 37473909)
- loganin inhibits the reaction [[Dietary Fats co-treated with the compound] results in increased expression of NLRP3 mRNA] (PMID 37473909)
- loganin inhibits the reaction [[Dietary Fats co-treated with the compound] results in increased expression of NLRP3 protein] (PMID 37473909)
- NLRP3 protein promotes the reaction [[the compound co-treated with Dietary Fats] results in decreased expression of TJP1 protein] (PMID 27783111)
- NLRP3 protein promotes the reaction [[the compound co-treated with Dietary Fats] results in decreased expression of TJP2 protein] (PMID 27783111)
- [the compound co-treated with Dietary Fats] results in increased expression of NLRP3 protein (PMID 35961541)
- [the compound co-treated with sodium arsenite] results in increased expression of NLRP3 protein (PMID 39675543)
- Acrylamide inhibits the reaction [the compound results in increased expression of NOS1 mRNA] (PMID 34896238)
- [the compound co-treated with Diethylhexyl Phthalate] results in decreased expression of NOS1 mRNA (PMID 31606821)
- AM6545 inhibits the reaction [the compound results in increased expression of NOS2 mRNA] (PMID 30184259)
- AM6545 promotes the reaction [Perindopril inhibits the reaction [the compound results in increased expression of NOS2 mRNA]] (PMID 30184259)
- [bisphenol A co-treated with the compound] results in decreased expression of NOS2 protein (PMID 29935216)
- Diethylhexyl Phthalate inhibits the reaction [[the compound co-treated with Dietary Fats] results in increased expression of NOS2 mRNA] (PMID 33484791)
- [Ethinyl Estradiol co-treated with the compound] results in decreased expression of NOS2 protein (PMID 29935216)
- [octylphenol co-treated with the compound] results in decreased expression of NOS2 protein (PMID 29935216)
- Perindopril inhibits the reaction [the compound results in increased expression of NOS2 mRNA] (PMID 30184259)
- Perindopril promotes the reaction [AM6545 inhibits the reaction [the compound results in increased expression of NOS2 mRNA]] (PMID 30184259)
- Quercetin inhibits the reaction [the compound results in increased expression of NOS2 protein] (PMID 26887929)
- Sodium Selenite inhibits the reaction [the compound results in increased activity of NOS2 protein] (PMID 18789669)
- Sodium Selenite inhibits the reaction [the compound results in increased expression of NOS2 mRNA] (PMID 18789669)
- [the compound co-treated with bisphenol A] results in increased expression of NOS2 mRNA (PMID 29935216)
- [the compound co-treated with Dietary Fats] results in increased expression of NOS2 mRNA (PMID 33484791)
- the compound inhibits the reaction [Ethinyl Estradiol results in decreased expression of NOS2 mRNA] (PMID 29935216)
- the compound inhibits the reaction [octylphenol results in decreased expression of NOS2 mRNA] (PMID 29935216)
- terutroban inhibits the reaction [the compound results in increased expression of NOS2 protein] (PMID 16380483)
- aucubin inhibits the reaction [the compound results in increased expression of NOX4 protein] (PMID 35961541)
- [the compound co-treated with Dietary Fats] results in decreased expression of NOX4 mRNA (PMID 29127188)
- [the compound co-treated with Dietary Fats] results in increased expression of NOX4 protein (PMID 35961541)
- AM6545 inhibits the reaction [the compound results in decreased expression of NPHS1 mRNA] (PMID 30184259)
- AM6545 inhibits the reaction [the compound results in decreased expression of NPHS1 protein] (PMID 30184259)
- AM6545 promotes the reaction [Perindopril inhibits the reaction [the compound results in decreased expression of NPHS1 mRNA]] (PMID 30184259)
- AM6545 promotes the reaction [Perindopril inhibits the reaction [the compound results in decreased expression of NPHS1 protein]] (PMID 30184259)
- Dichloroacetic Acid inhibits the reaction [the compound results in decreased expression of NPHS1 protein] (PMID 39922521)
- Oxamic Acid inhibits the reaction [the compound results in decreased expression of NPHS1 protein] (PMID 39922521)
- Perindopril inhibits the reaction [the compound results in decreased expression of NPHS1 mRNA] (PMID 30184259)
- Perindopril inhibits the reaction [the compound results in decreased expression of NPHS1 protein] (PMID 30184259)
- Perindopril promotes the reaction [AM6545 inhibits the reaction [the compound results in decreased expression of NPHS1 mRNA]] (PMID 30184259)
- Perindopril promotes the reaction [AM6545 inhibits the reaction [the compound results in decreased expression of NPHS1 protein]] (PMID 30184259)
- AM6545 inhibits the reaction [the compound results in decreased expression of NPHS2 mRNA] (PMID 30184259)
- AM6545 inhibits the reaction [the compound results in decreased expression of NPHS2 protein] (PMID 30184259)
- AM6545 promotes the reaction [Perindopril inhibits the reaction [the compound results in decreased expression of NPHS2 mRNA]] (PMID 30184259)
- AM6545 promotes the reaction [Perindopril inhibits the reaction [the compound results in decreased expression of NPHS2 protein]] (PMID 30184259)
- Dichloroacetic Acid inhibits the reaction [the compound results in decreased expression of NPHS2 protein] (PMID 39922521)
- Oxamic Acid inhibits the reaction [the compound results in decreased expression of NPHS2 protein] (PMID 39922521)
- Perindopril inhibits the reaction [the compound results in decreased expression of NPHS2 mRNA] (PMID 30184259)
- Perindopril inhibits the reaction [the compound results in decreased expression of NPHS2 protein] (PMID 30184259)
- Perindopril promotes the reaction [AM6545 inhibits the reaction [the compound results in decreased expression of NPHS2 mRNA]] (PMID 30184259)
- Perindopril promotes the reaction [AM6545 inhibits the reaction [the compound results in decreased expression of NPHS2 protein]] (PMID 30184259)
- linderalactone inhibits the reaction [the compound results in increased expression of NPPA mRNA] (PMID 37757635)
- SLC25A4 protein inhibits the reaction [the compound results in increased expression of NPPA mRNA] (PMID 18945756)
- linderalactone inhibits the reaction [the compound results in increased expression of NPPB mRNA] (PMID 37757635)
- scutellarin inhibits the reaction [[the compound co-treated with Dietary Fats] results in increased expression of NPPB protein] (PMID 34610774)
- [the compound co-treated with Dietary Fats] results in increased expression of NPPB protein (PMID 34610774)
- 2,5-dihydroxybenzoic acid promotes the reaction [[the compound co-treated with Niacinamide] results in increased expression of NQO1 mRNA] (PMID 37120126)
- Metformin promotes the reaction [[the compound co-treated with Niacinamide] results in increased expression of NQO1 mRNA] (PMID 37120126)
- NQO1 protein affects the susceptibility to the compound (PMID 23458895)
- [omaveloxolone analog co-treated with the compound co-treated with Dietary Fats] results in increased activity of NQO1 protein (PMID 32410268)
- omaveloxolone analog promotes the reaction [[the compound co-treated with Dietary Fats] results in increased expression of NQO1 mRNA] (PMID 32410268)
- [omaveloxolone co-treated with the compound co-treated with Dietary Fats] results in increased activity of NQO1 protein (PMID 32410268)
- omaveloxolone promotes the reaction [[the compound co-treated with Dietary Fats] results in increased expression of NQO1 mRNA] (PMID 32410268)
- scutellarin inhibits the reaction [[the compound co-treated with Dietary Fats] results in decreased expression of NQO1 mRNA] (PMID 34610774)
- [the compound co-treated with Dietary Fats] results in decreased expression of NQO1 mRNA (PMID 34610774)
- [the compound co-treated with Dietary Fats] results in increased expression of NQO1 mRNA (PMID 32410268)
- [the compound co-treated with Niacinamide] results in increased expression of NQO1 mRNA (PMID 37120126)
- [the compound co-treated with sulforaphane] results in increased expression of NQO1 (PMID 22023613)
- sulforaphane inhibits the reaction [the compound results in decreased expression of NQO1 mRNA] (PMID 24967692)
- sulforaphane inhibits the reaction [the compound results in decreased expression of NQO1 protein] (PMID 24967692)
- [Dietary Fats co-treated with the compound] results in increased expression of NR0B2 protein (PMID 29382564)
- [Dietary Fats co-treated with the compound] results in decreased expression of NR1H4 protein (PMID 29382564)
- [the compound co-treated with Dietary Fats] results in increased expression of NT5E mRNA (PMID 29127188)
- NTN1 protein inhibits the reaction [the compound results in increased expression of PTGS2 protein] (PMID 29059224)
- NTN1 protein inhibits the reaction [the compound results in increased expression of RELA protein] (PMID 29059224)
- NTN1 protein inhibits the reaction [the compound results in increased expression of TRP53 mRNA] (PMID 29059224)
- Diethylhexyl Phthalate promotes the reaction [[the compound co-treated with Dietary Fats] results in increased expression of NTRK1 mRNA] (PMID 33484791)
- [the compound co-treated with Dietary Fats co-treated with Diethylhexyl Phthalate] results in increased expression of NTRK1 mRNA (PMID 33484791)
- [the compound co-treated with Dietary Fats] results in increased expression of NTRK1 mRNA (PMID 33484791)
- Acetylcysteine inhibits the reaction [the compound results in decreased phosphorylation of NTRK2 protein] (PMID 28499986)
- Physostigmine inhibits the reaction [the compound results in decreased phosphorylation of NTRK2 protein] (PMID 28499986)
- [the compound co-treated with Diethylhexyl Phthalate] results in increased expression of NUDT17 mRNA (PMID 31606821)
- [the compound co-treated with Dietary Fats] results in decreased expression of NUDT7 mRNA (PMID 29127188)
- [the compound co-treated with Diethylhexyl Phthalate] results in decreased expression of NUPR1 mRNA (PMID 31606821)
- [Dietary Fats co-treated with the compound] results in decreased expression of NUS1 mRNA (PMID 33812996)
- [Dietary Fats co-treated with the compound] results in decreased expression of NUS1 protein (PMID 33812996)
- NUS1 protein inhibits the reaction [[Dietary Fats co-treated with the compound] results in decreased expression of PPARGC1A mRNA] (PMID 33812996)
- NUS1 protein inhibits the reaction [[Dietary Fats co-treated with the compound] results in decreased expression of SIRT1 mRNA] (PMID 33812996)
- NUS1 protein inhibits the reaction [[Dietary Fats co-treated with the compound] results in increased expression of SREBF1 mRNA] (PMID 33812996)
- NUS1 protein inhibits the reaction [[Dietary Fats co-treated with the compound] results in increased splicing of XBP1 mRNA] (PMID 33812996)
- [the compound co-treated with Dietary Fats co-treated with Diethylhexyl Phthalate] results in increased expression of NYAP1 mRNA (PMID 33484791)
- ginsenoside Rg3 inhibits the reaction [[the compound co-treated with Dietary Fats] results in decreased expression of OCLN protein] (PMID 39579577)
- rhodioloside inhibits the reaction [the compound results in decreased expression of OCLN protein] (PMID 31682803)
- [the compound co-treated with Dietary Fats] results in decreased expression of OCLN protein (PMID 39579577)
- Diethylhexyl Phthalate inhibits the reaction [[the compound co-treated with Dietary Fats] results in increased expression of OPN4 mRNA] (PMID 33484791)

Compound: Streptozocin (MeSH D013311)
